Subunit: AMPD2
Organism: Homo sapiens

Complexes listed under this subunit:
1. AMPD2 x4 [PDB; PDB:8hu6, PDB:8hub]
2. HT_SC_Cluster258: AMPD1, AMPD3, AMPD2 [Compleat]